Pathway figure: Model of ethylene/jasmonate (JA) independent pathways of petunia response to pathogens
Paper: Defence responses regulated by jasmonate and delayed senescence caused by ethylene receptor mutation contribute to the tolerance of petunia to Botrytis cinerea . Hong Wang, et al. Mol Plant Pathol. 2013 Jun;14(5):453-469. PMC6638649, Figure 9
Possible Homo sapiens genes, matched automatically to the figure's text: HBS1L, MECR, ZFP36L2

Caption: Model of ethylene/jasmonate (JA) independent pathways of petunia response to pathogens. When petunia encounters pathogen, the biosynthesis and activation signalling of the ethylene pathway are induced (wide arrows). Subsequently, some petunia ethylene response factor (PhERF) genes, such as PhERF4, PhERF6, PhERF8 and PhERF13, are activated in order to induce plants to launch the basal defence response, although finally programmed cell death and senescence occur. Otherwise, the ethylene signalling pathway is completely blocked by induced ethylene‐insensitive1‐1 (etr1‐1) expression, and the biosynthesis and consequent signalling of the JA pathway are induced by B. cinerea infection (narrow arrows). Some PhERFs, such as PhERF2, PhERF3, PhERF4, PhERF7 and PhERF8, are activated at the transcriptional level. In turn, the transcriptional accumulation of defence‐related genes, together with delayed senescence (narrow arrows) makes ethylene‐insensitive petunia tolerant to the pathogen to some extent (narrow arrows). See text for gene definitions.
